# carboxypeptidase PM20D1
KEGG ortholog K13049
Symbol: PM20D1
EC: 3.4.17.-

[Functional classification]
- KEGG Orthology (KO) > Brite Hierarchies > Protein families: metabolism > Peptidases and inhibitors
- Peptidases and inhibitors > Metallo peptidases > Family M20

[Genes in model organisms]
- Homo sapiens (human): PM20D1
- Mus musculus (house mouse): Pm20d1
- Rattus norvegicus (rat): Pm20d1
- Danio rerio (zebrafish): pm20d1.1, pm20d1.2

[References]
- Satake W et al. Genome-wide association study identifies common variants at four loci as genetic risk factors for Parkinson's disease. Nat Genet 41:1303-7 (2009) doi:10.1038/ng.485
